OptFlux repository model iRR1083: Nucleotide Metabolism
Organism: Salmonella enterica subsp. enterica serovar Typhimurium str. LT2
2 reactions and 3 genes.

reaction | equation | compartment | EC | gene rule | PMID
ADPribose diphosphatase | ADPribose + H2O → AMP + 2 H + alpha D Ribose 5 phosphate | cytosol | 3.6.1.13 | yqiE [STM3185] or yrfE [STM3494] | -
XTP pyrophosphatase | H2O + XTP → H + Diphosphate + Xanthosine 5 phosphate | cytosol | - | yggV [STM3103] | -

Genes: yqiE, yrfE, yggV